Organism: Homo sapiens

Regulation collected from pathway and interaction resources:
1. CAMK2D (Calcium/calmodulin-dependent protein kinase type II subunit delta) acts on [this gene product] [HPRD, PhosphoSite, SIGNOR, iPTMnet, phosphoELM; PMID 18832449, 20032513, 20946871, 23868405]
2. EPAS1 (Endothelial PAS domain-containing protein 1) regulates transcription of [this gene product] [PAZAR; PMID 20061373]
3. MYC (Myc proto-oncogene protein) represses transcription of [this gene product] [TFactS; PMID 11085504]
4. hsa-miR-125b targets the mRNA of [this gene product] [miRTarBase; PMID 35320453]
5. hsa-miR-139 targets the mRNA of [this gene product] [miRTarBase; PMID 27785063]
6. hsa-miR-218 targets the mRNA of [this gene product] [ncRDeathDB; PMID 25511701]
7. hsa-miR-218-1-3p targets the mRNA of [this gene product] [ncRDeathDB; PMID 25511701]
8. hsa-miR-218-2-3p targets the mRNA of [this gene product] [ncRDeathDB; PMID 25511701]
9. Phosphorylation at Ser176 by CAMK2D [HPRD, PhosphoSite, SIGNOR, phosphoELM; PMID 20032513, 20946871]
10. Binding partners, no direction known: MAL2 [HINT, HPRD, Lit-BM-17, SPIKE; PMID 11549320, 16631610, 16189514]; TPD52L1 [HINT, HPRD, HuRI, IntAct, SPIKE; PMID 33961781, 9484778, 16189514]; TPD52L2 [HINT, HPRD, SPIKE; PMID 33961781, 9484778, 17145710]; TPD52L3 [HINT, HPRD, IntAct, SPIKE; PMID 16631610, 33961781, 17145710]

Intercellular roles and location: intracellular

Target: TPD52
Identifier: P55327
Protein name: Tumor protein D52